TLE5
Type: protein
Organism: Homo sapiens
Identifier: Q08117
Protein name: TLE family member 5

Curated causal relations that act on it:
- PHF12 (PHD finger protein 12) up-regulates the activity of TLE5 by binding.
  Evidence (PMID 11390640; Homo sapiens, HEK-293 cell): We have cloned and characterized a new member of the PHD zinc finger family called Pf1 that interacts with two global transcription corepressors: mSin3A and TLE. Pf1 interacts with TLE. The Groucho/TLE proteins are members of an abundant corepressor family, and we hypothesized that Pf1 might interact with TLE family members. Together, these data suggest that in the absence of interactions with mSin3A, Gal4-Pf1 (102–273 L212P/A216P)-dependent repression can be attributed to interaction with endogenous TLE.